MNXR105741: Y+LAT2 Utilized transport

Reaction: L-leucine [side 1] + L-threonine [side 2] + Na(+) [side 1] = L-leucine [side 2] + L-threonine [side 1] + Na(+) [side 2]
Mass and charge balanced. Transport between compartments.
Compounds:
- L-leucine (MNXM1106761; chebi:57427), C6H13NO2, charge 0, SMILES CC(C)C[C@H]([NH3+])C(=O)[O-]
- L-threonine (MNXM142; chebi:57926), C4H9NO3, charge 0, SMILES C[C@@H](O)[C@H]([NH3+])C(=O)[O-]
- Na(+) (MNXM27; chebi:29101), Na, charge 1, SMILES [Na+]

The same reaction in each source database:
- BiGG r1819 (Y+LAT2 Utilized transport): L-Leucine [cytosol] + Sodium [cytosol] + L-Threonine [extracellular] = L-Threonine [cytosol] + L-Leucine [extracellular] + Sodium [extracellular]
- VMH r1819: Sodium [extracellular] + L-threonine [cytosol] + L-leucine [extracellular] => Sodium [cytosol] + L-threonine [extracellular] + L-leucine [cytosol]
